2-iodomelatonin
Homo sapiens, Comparative Toxicogenomics Database, MeSH C044556

Interactions in context:
- 2-iodomelatonin binds to and results in increased activity of MTNR1A protein (PMID 30102254)
- Endocannabinoids inhibits the reaction [2-iodomelatonin binds to and results in increased activity of MTNR1A protein] (PMID 30102254)
- 2-iodomelatonin binds to and results in increased activity of MTNR1B protein (PMID 30102254)
- Endocannabinoids promotes the reaction [2-iodomelatonin binds to and results in increased activity of MTNR1B protein] (PMID 30102254)

Effects on cell and tissue processes:
- 2-iodomelatonin results in decreased apoptotic process, in HL-60 Cells (PMID 14521627)
